NELF complex (Negative elongation factor complex)

Organism: Homo sapiens

Subunits
Negative elongation factor B (NELFB, UniProt Q8WX92). Essential component of the NELF complex, a complex that negatively regulates the elongation of transcription by RNA polymerase II. The NELF complex, which acts via an association with the DSIF complex and causes transcriptional pausing, is counteracted by the P-TEFb kinase complex. May be able to induce chromatin unfolding.
Negative elongation factor E (NELFE, UniProt P18615). Essential component of the NELF complex, a complex that negatively regulates the elongation of transcription by RNA polymerase II. The NELF complex, which acts via an association with the DSIF complex and causes transcriptional pausing, is counteracted by the P-TEFb kinase complex.
Negative elongation factor C/D (NELFCD, UniProt Q8IXH7). Essential component of the NELF complex, a complex that negatively regulates the elongation of transcription by RNA polymerase II. The NELF complex, which acts via an association with the DSIF complex and causes transcriptional pausing, is counteracted by the P-TEFb kinase complex.
Negative elongation factor A (NELFA, UniProt Q9H3P2). Essential component of the NELF complex, a complex that negatively regulates the elongation of transcription by RNA polymerase II. The NELF complex, which acts via an association with the DSIF complex and causes transcriptional pausing, is counteracted by the P-TEFb kinase complex. Probably required to interact with the RNA polymerase II complex.